Cilostazol
Mus musculus, Comparative Toxicogenomics Database, MeSH D000077407

Cilostazol results in decreased expression of protein:
- Il1b, Il6, Tnf (PMID 20131233)

Cilostazol affects the expression of protein:
- App, Ep300 (PMID 24254769)

Cilostazol results in increased phosphorylation of protein:
- Csnk2a1, Sirt1 (PMID 24254769)

Cilostazol affects the phosphorylation of protein:
- Gsk3b (PMID 24254769)

Cilostazol results in increased expression of mRNA:
- Hmox1 (PMID 21256160)

Cilostazol results in increased expression of protein:
- Hmox1 (PMID 21256160)

Cilostazol affects the expression of mRNA:
- Sirt1 (PMID 24254769)

Interactions in context:
- Cilostazol inhibits the reaction [APP protein results in decreased expression of and results in decreased activity of SIRT1 protein] (PMID 24254769)
- (E)-3-(2,3,4,5-tetrabromophenyl)acrylic acid inhibits the reaction [Cilostazol inhibits the reaction [APP protein results in decreased expression of and results in decreased activity of SIRT1 protein]] (PMID 24254769)
- KT 5720 inhibits the reaction [Cilostazol inhibits the reaction [APP protein results in decreased expression of and results in decreased activity of SIRT1 protein]] (PMID 24254769)
- sirtinol inhibits the reaction [Cilostazol inhibits the reaction [APP protein results in decreased expression of and results in decreased activity of SIRT1 protein]] (PMID 24254769)
- CSNK2A1 protein affects the reaction [Cilostazol results in increased phosphorylation of SIRT1 protein] (PMID 24254769)
- (E)-3-(2,3,4,5-tetrabromophenyl)acrylic acid inhibits the reaction [Cilostazol results in increased phosphorylation of CSNK2A1 protein] (PMID 24254769)
- KT 5720 inhibits the reaction [Cilostazol results in increased phosphorylation of CSNK2A1 protein] (PMID 24254769)
- (E)-3-(2,3,4,5-tetrabromophenyl)acrylic acid inhibits the reaction [Cilostazol affects the expression of EP300 protein] (PMID 24254769)
- KT 5720 inhibits the reaction [Cilostazol affects the expression of EP300 protein] (PMID 24254769)
- SIRT1 protein affects the reaction [Cilostazol affects the expression of EP300 protein] (PMID 24254769)
- sirtinol inhibits the reaction [Cilostazol affects the expression of EP300 protein] (PMID 24254769)
- SIRT1 protein affects the reaction [Cilostazol affects the phosphorylation of GSK3B protein] (PMID 24254769)
- Cilostazol inhibits the reaction [4-(3-Butoxy-4-methoxybenzyl)-2-imidazolidinone results in decreased expression of IL4 protein] (PMID 15169552)
- Cilostazol inhibits the reaction [4-(3-Butoxy-4-methoxybenzyl)-2-imidazolidinone results in decreased expression of IL5 protein] (PMID 15169552)
- Cilostazol affects the acetylation of and affects the phosphorylation of MAPT protein (PMID 24254769)
- SIRT1 protein affects the reaction [Cilostazol affects the acetylation of and affects the phosphorylation of MAPT protein] (PMID 24254769)
- Cilostazol inhibits the reaction [[Lipopolysaccharides results in increased expression of NOS2 protein] which results in increased chemical synthesis of Nitric Oxide] (PMID 21256160)
- Cilostazol inhibits the reaction [Lipopolysaccharides results in increased expression of PTGS2 protein] (PMID 21256160)
- Cilostazol affects the expression of and affects the activity of SIRT1 protein (PMID 24254769)
- KT 5720 inhibits the reaction [Cilostazol results in increased phosphorylation of SIRT1 protein] (PMID 24254769)
- sirtinol inhibits the reaction [Cilostazol results in increased phosphorylation of SIRT1 protein] (PMID 24254769)
- Cilostazol inhibits the reaction [4-(3-Butoxy-4-methoxybenzyl)-2-imidazolidinone results in decreased expression of TNF protein] (PMID 15169552)
- Cilostazol inhibits the reaction [Lipopolysaccharides results in increased expression of TNF protein] (PMID 21256160)

Effects on cell and tissue processes:
- Cilostazol results in increased apoptotic process, in Joints, Synovial Membrane, Cells (PMID 20131233)
- Cilostazol affects cell population proliferation, in Neurons, Cell Line, Tumor (PMID 24254769)
